Pathway figure: CAMP signaling in mammalian cells (A) vs
Paper: Adenylate Cyclases of Trypanosoma brucei, Environmental Sensors and Controllers of Host Innate Immune Response. Didier Salmon. Pathogens. 2018 Jun;7(2):48. PMC6027212, F1

Caption: Schematic representation of cAMP signaling in mammalian cells (A) vs. T. brucei (B), highlighting the contrast between canonical mammalian cAMP/PKA signaling pathway and the African trypanosomes’ cAMP signaling, which mainly concentrates in the flagellum and is characterized by the almost total absence of polII transcriptional regulation. (A) In mammals, ligand (triangle) binding activates GPCR, which undergoes a conformational change and then activates the G proteins by promoting the exchange of GDP/GTP associated with the Gα subunit, triggering its dissociation from the Gβ/Gγ dimer to activate type III AC. AC produces cAMP from ATP. High local levels of cytosolic cAMP lead to activation of PKA holoenzyme, which binds the AKAP through a hydrophobic dimerization domain of the PKA-R subunit, Epac or CNG channel. Upon cAMP binding to PKA-R, PKA-C subunits dissociate, then translocate to the cell nucleus, and induce the phosphorylation of transcription factors, such as CREB, to activate cAMP-driven genes. CREB inactivation is promoted by a phosphatase (e.g., PP-1). PDE and MRP decrease intracellular cAMP levels and counterbalance the intracellular cAMP effect. (B) In T. brucei, a putative ligand (circle) or membrane stress (hypotonic, acidic, proteolytic) activates flagellar type III AC (prototype ESAG4 in bloodstream form). This AC is topologically similar to receptor-type GC and produces cAMP from ATP. In T. brucei no classical PKA effector is activated by cAMP; instead, the cAMP targets are CARPs, components of unknown function, which participate in a putative novel cAMP signaling pathway. RSP represents an AKAP-like protein linked to the flagellar axoneme (RSP3/AKAP97-like); PFR represents the parafagellar rod structure of the flagellum, which is linked to PDEs (TbPDEB1/B2). No CNG channels or Epac have been characterized in trypanosomatids, and there is no evidence for cAMP secretion via membrane channels. AKAP, A-kinase anchoring protein; CBP, cAMP-binding protein; CARP, cAMP response protein; CNG, cyclic nucleotide-gated ion channel; CRE, cAMP-response elements; CREB, cAMP response element-binding protein; EPAC, exchange protein directly activated by cAMP; Gαs, stimulatory G protein alpha subunit; Gβγ, G protein beta gamma subunits; GPCR, G-protein-coupled receptor; MRP, multidrug resistance protein; PDE, phosphodiesterase; PFR, paraflagellar rod; PKA, protein kinase A; PolII, RNA polymerase II; RSP, radial spoke protein.
